Organism: Homo sapiens
Source: CORUM
Cell line: HEK293 cells
Purification: fluorescent resonance energy transfer
Reference: PMID 18200497

Subunits (2):
- OPRD1 (opioid receptor delta 1): Delta-type opioid receptor
- CXCR4 (C-X-C motif chemokine receptor 4): C-X-C chemokine receptor type 4

Complex: CXCR4-OPRD1 complex
The CXCR4 chemokine receptor and the delta opioid receptor (DOR) are pertussis toxin-sensitive G protein-coupled receptors (GPCR). Both are widely distributed in brain tissues and immune cells, and have key roles in inflammation processes and in pain sensation on proximal nerve endings. In immune cells expressing CXCR4 and DOR, simultaneous addition of their ligands CXCL12 and [D-Pen2, D-Pen5]enkephalin does not trigger receptor function. This treatment does not affect ligand binding or receptor expression, nor does it promote heterologous desensitization. The data indicate that CXCR4 and DOR form heterodimeric complexes that are dynamically regulated by the ligands (PMID: 18200497).
Functions: G protein-coupled receptor signaling pathway; G protein-coupled opioid receptor signaling pathway; chemokine-mediated signaling pathway
